Pathway figure: Multiple miRNA biogenesis pathways
Paper: Advances in the Application and Impact of MicroRNAs as Therapies for Skin Disease. Paul Lawrence, et al. BioDrugs. 2017;31(5):423-438. PMC5610219, Fig. 2
Candidate Homo sapiens genes, from OCR of the figure and alias matching: NTS, DROSHA, PHAX, XPO1, XPO5, AGO2, AGO1, AGO4, AGO3

Caption: Multiple miRNA biogenesis pathways. Five different pathways by which mature microRNA molecules are generated, including canonical pathway, mirtron pathway, simtron pathway, 5′ methyl-guanosine pathway, and miR-451 pathway. AGO Argonaute proteins 1–4, DGCR8 DiGeorge critical region 8, RISC RNA-induced silencing complex, XPO5 exportin 5
